Staphylococcus aureus Transcriptome Data and Metabolic Modelling Investigate the Interplay of Ser/Thr Kinase PknB, Its Phosphatase Stp, the glmR/yvcK Regulon and the cdaA Operon for Metabolic Adaptation
Staphylococcus aureus Transcriptome Data and Metabolic Modelling Investigate the Interplay of Ser/Thr Kinase PknB, Its Phosphatase Stp, the glmR/yvcK Regulon and the cdaA Operon for Metabolic Adaptation. Chunguang Liang, et al. Microorganisms. 2021 Oct;9(10):2148. PMC8537086, F3

Different metabolic pathways are altered between the WT, ΔpknBΔstp, ΔpknB and Δstp. The three mutants are compared to the wild type. Shown is the central metabolism and how it is influenced by pknB. The corresponding textbook pathways are shown. Fluxes are indicated by arrows. All major (by flux strengths) EPMs that contribute to a specific textbook pathway in NewHG as calculated from the data are shown directly as labels for this textbook pathway. The numbering of the EPMs is given according to (left column; followed by an abbreviated listing of the involved enzymes; next follows the input and output reaction catalysed by the EPM and on the right part the EPM flux activity compared in the wild type and mutants). The colour indicates an up- (green) or downregulated (red) EPM compared to the wild type. The pathways indicated include synthesis of peptidoglycan, nucleotide and aromatic amino acid and catabolism involving GOT.
